Immunometabolic regulations mediated by coinhibitory receptors in innate immune cells and cancer can impact T cell immune responses
Immunometabolic Regulations Mediated by Coinhibitory Receptors and Their Impact on T Cell Immune Responses. Nikolaos Patsoukis, et al. Front Immunol. 2017;8:330. PMC5387055, F4

Immunometabolic regulations mediated by coinhibitory receptors in innate immune cells and cancer can impact T cell immune responses. Metabolic signaling mediated by the programmed death-1 (PD-1):programmed death-ligand 1 (PD-L1) pathway in cancer or myeloid cells of the tumor microenvironment might subsequently alter T cell metabolic reprogramming and immune function due to nutrient competition and by generating metabolic products with detrimental effects on T cell immune function. PD-1 and PD-L1 might activate glycolysis in cancer cells, whereas PD-1 ligation might inhibit glycolysis of monocytes/macrophages in the context of cancer.

Text mining of the figure suggests these Homo sapiens genes: AKT1, PIK3R5, AKT3, AKT2, PIK3R4, PTPN11, MAPK3, PDCD1LG2, PLCG2, PIK3CG, PIK3R6, CD274, IDO1, PIK3CD, MAP2K1, MAPK1, PIK3R3, PIK3CA, PIK3CB, MTOR, PDCD1, MAP2K2
